ModelSEED biochemistry: compounds

Man10GlcNAc2-[protein]  (isomer 10A1,2,3,4B1,3,4) (cpd45070): formula C80H133N4O62R2, charge 1; SMILES *[NH2+][C@@H](CC(=O)NC1O[C@H](CO)[C@@H](O[C@@H]2O[C@H](CO)[C@@H](O[C@@H]3O[C@H](CO[C@H]4O[C@H](CO[C@H]5O[C@H](CO)[C@@H](O)[C@H](O)[C@@H]5O[C@H]5O[C@H](CO)[C@@H](O)[C@H](O)[C@@H]5O)[C@@H](O)[C@H](O[C@H]5O[C@H](CO)[C@@H](O)[C@H](O[C@H]6O[C@H](CO)[C@@H](O)[C@H](O)[C@@H]6O)[C@@H]5O)[C@@H]4O)[C@@H](O)[C@H](O[C@H]4O[C@H](CO[C@H]5O[C@H](CO)[C@@H](O)[C@H](O)[C@@H]5O)[C@@H](O)[C@H](O)[C@@H]4O[C@H]4O[C@H](CO)[C@@H](O)[C@H](O)[C@@H]4O[C@H]4O[C@H](CO)[C@@H](O)[C@H](O)[C@@H]4O)[C@@H]3O)[C@H](O)[C@H]2NC(C)=O)[C@H](O)[C@H]1NC(C)=O)C(*)=O; synonyms Man10GlcNAc2-protein; a [protein]-L-asparagine-[(mannosyl)10(N-acetylglucosaminyl)2]; an alpha-D-Man-(1->2)-alpha-D-Man-(1->2)-[alpha-D-Man-(1->2)-alpha-D-Man-(1->6)]-alpha-D-Man-(1->3)-[alpha-D-Man-(1->2)-alpha-D-Man-(1->3)-[alpha-D-Man-(1->6)]-alpha-D-Man-(1->6)]-beta-D-Man-(1->4)-beta-D-GlcNAc-(1->4)-alpha-D-GlcNAc-[protein]-L-asparagine; MetaCyc Man-12-Man-16-Man8GlcNAc2-proteins; reaction: GDP-mannose + Man10GlcNAc2-[protein]  (isomer 10A1,2,3,4B1,3,4) <=> GDP + H+ (rxn57049)
N-glycosylated mannoprotein (yeast) (cpd45071): formula C368H612N4O308P2R3, charge -1; SMILES *[NH2+][C@@H](CC(=O)NC1O[C@H](CO)[C@@H](O[C@@H]2O[C@H](CO)[C@@H](O[C@@H]3O[C@H](CO[C@H]4O[C@H](CO[C@H]5O[C@H](CO)[C@@H](O)[C@H](O)[C@@H]5O[C@H]5O[C@H](CO)[C@@H](O)[C@H](O)[C@@H]5O)[C@@H](O)[C@H](O[C@H]5O[C@H](CO[C@H]6O[C@H](CO[C@H]7O[C@H](CO[C@H]8O[C@H](CO[C@H]9O[C@H](CO[C@H]%10O[C@H](CO[C@H]%11O[C@H](CO[C@H]%12O[C@H](CO[C@H]%13O[C@H](CO[C@H]%14O[C@H](CO[C@H]%15O[C@H](CO[C@H]%16O[C@H](CO[C@H]%17O[C@H](CO[C@H]%18O[C@H](CO[C@H]%19O[C@H](CO*)[C@@H](O)[C@H](O)[C@@H]%19O[C@H]%19O[C@H](CO)[C@@H](O)[C@H](O)[C@@H]%19O[C@H]%19O[C@H](CO)[C@@H](O)[C@H](O[C@H]%20O[C@H](CO)[C@@H](O)[C@H](O)[C@@H]%20O)[C@@H]%19O)[C@@H](O)[C@H](O)[C@@H]%18O[C@H]%18O[C@H](CO)[C@@H](O)[C@H](O)[C@@H]%18O[C@H]%18O[C@H](CO)[C@@H](O)[C@H](O[C@H]%19O[C@H](CO)[C@@H](O)[C@H](O)[C@@H]%19O)[C@@H]%18O)[C@@H](O)[C@H](O)[C@@H]%17O[C@H]%17O[C@H](CO)[C@@H](O)[C@H](O)[C@@H]%17O[C@H]%17O[C@H](CO)[C@@H](O)[C@H](O[C@H]%18O[C@H](CO)[C@@H](O)[C@H](O)[C@@H]%18O)[C@@H]%17O)[C@@H](O)[C@H](O)[C@@H]%16O[C@H]%16O[C@H](COP(=O)([O-])O[C@H]%17O[C@H](CO)[C@@H](O)[C@H](O[C@H]%18O[C@H](CO)[C@@H](O)[C@H](O)[C@@H]%18O)[C@@H]%17O)[C@@H](O)[C@H](O)[C@@H]%16O)[C@@H](O)[C@H](O)[C@@H]%15O[C@H]%15O[C@H](CO)[C@@H](O)[C@H](O)[C@@H]%15O[C@H]%15O[C@H](CO)[C@@H](O)[C@H](O[C@H]%16O[C@H](CO)[C@@H](O)[C@H](O)[C@@H]%16O)[C@@H]%15O)[C@@H](O)[C@H](O)[C@@H]%14O[C@H]%14O[C@H](CO)[C@@H](O)[C@H](O)[C@@H]%14O[C@H]%14O[C@H](CO)[C@@H](O)[C@H](O[C@H]%15O[C@H](CO)[C@@H](O)[C@H](O)[C@@H]%15O)[C@@H]%14O)[C@@H](O)[C@H](O)[C@@H]%13O[C@H]%13O[C@H](CO)[C@@H](O)[C@H](O)[C@@H]%13O[C@H]%13O[C@H](CO)[C@@H](O)[C@H](O[C@H]%14O[C@H](CO)[C@@H](O)[C@H](O)[C@@H]%14O)[C@@H]%13O)[C@@H](O)[C@H](O)[C@@H]%12O[C@H]%12O[C@H](CO)[C@@H](O)[C@H](O)[C@@H]%12O[C@H]%12O[C@H](CO)[C@@H](O)[C@H](O[C@H]%13O[C@H](CO)[C@@H](O)[C@H](O)[C@@H]%13O)[C@@H]%12O)[C@@H](O)[C@H](O)[C@@H]%11O[C@H]%11O[C@H](CO)[C@@H](O)[C@H](O)[C@@H]%11O[C@H]%11O[C@H](CO)[C@@H](O)[C@H](O[C@H]%12O[C@H](CO)[C@@H](O)[C@H](O)[C@@H]%12O)[C@@H]%11O)[C@@H](O)[C@H](O)[C@@H]%10O[C@H]%10O[C@H](COP(=O)([O-])O[C@H]%11O[C@H](CO)[C@@H](O)[C@H](O)[C@@H]%11O)[C@@H](O)[C@H](O)[C@@H]%10O)[C@@H](O)[C@H](O)[C@@H]9O[C@H]9O[C@H](CO)[C@@H](O)[C@H](O)[C@@H]9O[C@H]9O[C@H](CO)[C@@H](O)[C@H](O[C@H]%10O[C@H](CO)[C@@H](O)[C@H](O)[C@@H]%10O)[C@@H]9O)[C@@H](O)[C@H](O)[C@@H]8O[C@H]8O[C@H](CO)[C@@H](O)[C@H](O)[C@@H]8O[C@H]8O[C@H](CO)[C@@H](O)[C@H](O[C@H]9O[C@H](CO)[C@@H](O)[C@H](O)[C@@H]9O)[C@@H]8O)[C@@H](O)[C@H](O)[C@@H]7O)[C@@H](O)[C@H](O)[C@@H]6O)[C@@H](O)[C@H](O)[C@@H]5O)[C@@H]4O)[C@@H](O)[C@H](O[C@H]4O[C@H](CO[C@H]5O[C@H](CO)[C@@H](O)[C@H](O)[C@@H]5O)[C@@H](O)[C@H](O)[C@@H]4O[C@H]4O[C@H](CO)[C@@H](O)[C@H](O)[C@@H]4O[C@H]4O[C@H](CO)[C@@H](O)[C@H](O)[C@@H]4O)[C@@H]3O)[C@H](O)[C@H]2NC(C)=O)[C@H](O)[C@H]1NC(C)=O)C(*)=O; MetaCyc Yeast-N-Glycosylated-Mannoproteins; reaction: GDP-mannose + phosphorylated {[alpha-D-Man-(1->2)-alpha-D-Man-(1->2)]-alpha-D-Man-(1->6)}60-(Man9GlcNAc2-[protein] <=> GDP + H+ + N-glycosylated mannoprotein (yeast) (rxn59704)
[alpha-D-Man-(1->6)]10-(Man9GlcNAc2-[protein] (cpd45072): formula C134H223N4O107R2, charge 1; SMILES *[NH2+][C@@H](CC(=O)NC1O[C@H](CO)[C@@H](O[C@@H]2O[C@H](CO)[C@@H](O[C@@H]3O[C@H](CO[C@H]4O[C@H](CO[C@H]5O[C@H](CO)[C@@H](O)[C@H](O)[C@@H]5O[C@H]5O[C@H](CO)[C@@H](O)[C@H](O)[C@@H]5O)[C@@H](O)[C@H](O[C@H]5O[C@H](CO[C@H]6O[C@H](CO[C@H]7O[C@H](CO[C@H]8O[C@H](CO[C@H]9O[C@H](CO[C@H]%10O[C@H](CO[C@H]%11O[C@H](CO[C@H]%12O[C@H](CO[C@H]%13O[C@H](CO[C@H]%14O[C@H](CO[C@H]%15O[C@H](CO)[C@@H](O)[C@H](O)[C@@H]%15O)[C@@H](O)[C@H](O)[C@@H]%14O)[C@@H](O)[C@H](O)[C@@H]%13O)[C@@H](O)[C@H](O)[C@@H]%12O)[C@@H](O)[C@H](O)[C@@H]%11O)[C@@H](O)[C@H](O)[C@@H]%10O)[C@@H](O)[C@H](O)[C@@H]9O)[C@@H](O)[C@H](O)[C@@H]8O)[C@@H](O)[C@H](O)[C@@H]7O)[C@@H](O)[C@H](O)[C@@H]6O)[C@@H](O)[C@H](O)[C@@H]5O)[C@@H]4O)[C@@H](O)[C@H](O[C@H]4O[C@H](CO[C@H]5O[C@H](CO)[C@@H](O)[C@H](O)[C@@H]5O)[C@@H](O)[C@H](O)[C@@H]4O[C@H]4O[C@H](CO)[C@@H](O)[C@H](O)[C@@H]4O[C@H]4O[C@H](CO)[C@@H](O)[C@H](O)[C@@H]4O)[C@@H]3O)[C@H](O)[C@H]2NC(C)=O)[C@H](O)[C@H]1NC(C)=O)C(*)=O; MetaCyc 10xMan-16-Man8GlcNAc2-proteins; reaction: 45 GDP-mannose + [alpha-D-Man-(1->6)]10-(Man9GlcNAc2-[protein] <=> 45 GDP + 45 H+ + [alpha-D-Man-(1->6)]60-(Man9GlcNAc2-[protein] (rxn59848)
phosphorylated {[alpha-D-Man-(1->2)-alpha-D-Man-(1->2)]-alpha-D-Man-(1->6)}60-(Man9GlcNAc2-[protein] (cpd45073): formula C302H502N4O253P2R3, charge -1; SMILES *[NH2+][C@@H](CC(=O)NC1O[C@H](CO)[C@@H](O[C@@H]2O[C@H](CO)[C@@H](O[C@@H]3O[C@H](CO[C@H]4O[C@H](CO[C@H]5O[C@H](CO)[C@@H](O)[C@H](O)[C@@H]5O[C@H]5O[C@H](CO)[C@@H](O)[C@H](O)[C@@H]5O)[C@@H](O)[C@H](O[C@H]5O[C@H](CO[C@H]6O[C@H](CO[C@H]7O[C@H](CO[C@H]8O[C@H](CO[C@H]9O[C@H](CO[C@H]%10O[C@H](CO[C@H]%11O[C@H](CO[C@H]%12O[C@H](CO[C@H]%13O[C@H](CO[C@H]%14O[C@H](CO[C@H]%15O[C@H](CO[C@H]%16O[C@H](CO[C@H]%17O[C@H](CO[C@H]%18O[C@H](CO[C@H]%19O[C@H](CO*)[C@@H](O)[C@H](O)[C@@H]%19O[C@H]%19O[C@H](CO)[C@@H](O)[C@H](O)[C@@H]%19O[C@H]%19O[C@H](CO)[C@@H](O)[C@H](O)[C@@H]%19O)[C@@H](O)[C@H](O)[C@@H]%18O[C@H]%18O[C@H](CO)[C@@H](O)[C@H](O)[C@@H]%18O[C@H]%18O[C@H](CO)[C@@H](O)[C@H](O)[C@@H]%18O)[C@@H](O)[C@H](O)[C@@H]%17O[C@H]%17O[C@H](CO)[C@@H](O)[C@H](O)[C@@H]%17O[C@H]%17O[C@H](CO)[C@@H](O)[C@H](O)[C@@H]%17O)[C@@H](O)[C@H](O)[C@@H]%16O[C@H]%16O[C@H](COP(=O)([O-])O[C@H]%17O[C@H](CO)[C@@H](O)[C@H](O)[C@@H]%17O)[C@@H](O)[C@H](O)[C@@H]%16O)[C@@H](O)[C@H](O)[C@@H]%15O[C@H]%15O[C@H](CO)[C@@H](O)[C@H](O)[C@@H]%15O[C@H]%15O[C@H](CO)[C@@H](O)[C@H](O)[C@@H]%15O)[C@@H](O)[C@H](O)[C@@H]%14O[C@H]%14O[C@H](CO)[C@@H](O)[C@H](O)[C@@H]%14O[C@H]%14O[C@H](CO)[C@@H](O)[C@H](O)[C@@H]%14O)[C@@H](O)[C@H](O)[C@@H]%13O[C@H]%13O[C@H](CO)[C@@H](O)[C@H](O)[C@@H]%13O[C@H]%13O[C@H](CO)[C@@H](O)[C@H](O)[C@@H]%13O)[C@@H](O)[C@H](O)[C@@H]%12O[C@H]%12O[C@H](CO)[C@@H](O)[C@H](O)[C@@H]%12O[C@H]%12O[C@H](CO)[C@@H](O)[C@H](O)[C@@H]%12O)[C@@H](O)[C@H](O)[C@@H]%11O[C@H]%11O[C@H](CO)[C@@H](O)[C@H](O)[C@@H]%11O[C@H]%11O[C@H](CO)[C@@H](O)[C@H](O)[C@@H]%11O)[C@@H](O)[C@H](O)[C@@H]%10O[C@H]%10O[C@H](COP(=O)([O-])O[C@H]%11O[C@H](CO)[C@@H](O)[C@H](O)[C@@H]%11O)[C@@H](O)[C@H](O)[C@@H]%10O)[C@@H](O)[C@H](O)[C@@H]9O[C@H]9O[C@H](CO)[C@@H](O)[C@H](O)[C@@H]9O[C@H]9O[C@H](CO)[C@@H](O)[C@H](O)[C@@H]9O)[C@@H](O)[C@H](O)[C@@H]8O[C@H]8O[C@H](CO)[C@@H](O)[C@H](O)[C@@H]8O[C@H]8O[C@H](CO)[C@@H](O)[C@H](O)[C@@H]8O)[C@@H](O)[C@H](O)[C@@H]7O)[C@@H](O)[C@H](O)[C@@H]6O)[C@@H](O)[C@H](O)[C@@H]5O)[C@@H]4O)[C@@H](O)[C@H](O[C@H]4O[C@H](CO[C@H]5O[C@H](CO)[C@@H](O)[C@H](O)[C@@H]5O)[C@@H](O)[C@H](O)[C@@H]4O[C@H]4O[C@H](CO)[C@@H](O)[C@H](O)[C@@H]4O[C@H]4O[C@H](CO)[C@@H](O)[C@H](O)[C@@H]4O)[C@@H]3O)[C@H](O)[C@H]2NC(C)=O)[C@H](O)[C@H]1NC(C)=O)C(*)=O; MetaCyc ManP-Man-12-Man-12-mannan-Mannoproteins; reaction: GDP-mannose + phosphorylated {[alpha-D-Man-(1->2)-alpha-D-Man-(1->2)]-alpha-D-Man-(1->6)}60-(Man9GlcNAc2-[protein] <=> GDP + H+ + N-glycosylated mannoprotein (yeast) (rxn59704)
1,2-diacyl-3-O-[6-O-(2-O-alpha-D-glucosaminyl-sn-glycerol phospho)n-(sn-glycerol phospho)-(beta-D-glucopyranosyl-(1->6)-O-beta-D-glucopyranosyl)]-sn-glycerol (cpd45076): formula C32H53O35P3R3, charge -3; SMILES *OC[C@H](COP(=O)([O-])OC[C@@H](O)COP(=O)([O-])OC[C@@H](O)COP(=O)([O-])OC[C@H]1O[C@@H](OC[C@H]2O[C@@H](OC[C@@H](COC(*)=O)OC(*)=O)[C@H](O)[C@@H](O)[C@@H]2O)[C@H](O)[C@@H](O)[C@@H]1O)O[C@H]1O[C@H](CO)[C@@H](O)[C@H](O)[C@H]1O; synonyms glucose substituted lipoteichoic acid type I; MetaCyc Glc-Gro-P-n-Gro-P-Glc2-DAG
{[alpha-D-Man-(1->3)-alpha-D-Man-(1->2)-alpha-D-Man-(1->2)]-alpha-D-Man-(1->6)}60-(Man9GlcNAc2-[protein] (cpd45077): formula C374H622N4O307R3, charge 1; SMILES *[NH2+][C@@H](CC(=O)NC1O[C@H](CO)[C@@H](O[C@@H]2O[C@H](CO)[C@@H](O[C@@H]3O[C@H](CO[C@H]4O[C@H](CO[C@H]5O[C@H](CO)[C@@H](O)[C@H](O)[C@@H]5O[C@H]5O[C@H](CO)[C@@H](O)[C@H](O)[C@@H]5O)[C@@H](O)[C@H](O[C@H]5O[C@H](CO[C@H]6O[C@H](CO[C@H]7O[C@H](CO[C@H]8O[C@H](CO[C@H]9O[C@H](CO[C@H]%10O[C@H](CO[C@H]%11O[C@H](CO[C@H]%12O[C@H](CO[C@H]%13O[C@H](CO[C@H]%14O[C@H](CO[C@H]%15O[C@H](CO[C@H]%16O[C@H](CO[C@H]%17O[C@H](CO[C@H]%18O[C@H](CO[C@H]%19O[C@H](CO*)[C@@H](O)[C@H](O)[C@@H]%19O[C@H]%19O[C@H](CO)[C@@H](O)[C@H](O)[C@@H]%19O[C@H]%19O[C@H](CO)[C@@H](O)[C@H](O[C@H]%20O[C@H](CO)[C@@H](O)[C@H](O)[C@@H]%20O)[C@@H]%19O)[C@@H](O)[C@H](O)[C@@H]%18O[C@H]%18O[C@H](CO)[C@@H](O)[C@H](O)[C@@H]%18O[C@H]%18O[C@H](CO)[C@@H](O)[C@H](O[C@H]%19O[C@H](CO)[C@@H](O)[C@H](O)[C@@H]%19O)[C@@H]%18O)[C@@H](O)[C@H](O)[C@@H]%17O[C@H]%17O[C@H](CO)[C@@H](O)[C@H](O)[C@@H]%17O[C@H]%17O[C@H](CO)[C@@H](O)[C@H](O[C@H]%18O[C@H](CO)[C@@H](O)[C@H](O)[C@@H]%18O)[C@@H]%17O)[C@@H](O)[C@H](O)[C@@H]%16O[C@H]%16O[C@H](CO)[C@@H](O)[C@H](O)[C@@H]%16O[C@H]%16O[C@H](CO)[C@@H](O)[C@H](O[C@H]%17O[C@H](CO)[C@@H](O)[C@H](O)[C@@H]%17O)[C@@H]%16O)[C@@H](O)[C@H](O)[C@@H]%15O[C@H]%15O[C@H](CO)[C@@H](O)[C@H](O)[C@@H]%15O[C@H]%15O[C@H](CO)[C@@H](O)[C@H](O[C@H]%16O[C@H](CO)[C@@H](O)[C@H](O)[C@@H]%16O)[C@@H]%15O)[C@@H](O)[C@H](O)[C@@H]%14O[C@H]%14O[C@H](CO)[C@@H](O)[C@H](O)[C@@H]%14O[C@H]%14O[C@H](CO)[C@@H](O)[C@H](O[C@H]%15O[C@H](CO)[C@@H](O)[C@H](O)[C@@H]%15O)[C@@H]%14O)[C@@H](O)[C@H](O)[C@@H]%13O[C@H]%13O[C@H](CO)[C@@H](O)[C@H](O)[C@@H]%13O[C@H]%13O[C@H](CO)[C@@H](O)[C@H](O[C@H]%14O[C@H](CO)[C@@H](O)[C@H](O)[C@@H]%14O)[C@@H]%13O)[C@@H](O)[C@H](O)[C@@H]%12O[C@H]%12O[C@H](CO)[C@@H](O)[C@H](O)[C@@H]%12O[C@H]%12O[C@H](CO)[C@@H](O)[C@H](O[C@H]%13O[C@H](CO)[C@@H](O)[C@H](O)[C@@H]%13O)[C@@H]%12O)[C@@H](O)[C@H](O)[C@@H]%11O[C@H]%11O[C@H](CO)[C@@H](O)[C@H](O)[C@@H]%11O[C@H]%11O[C@H](CO)[C@@H](O)[C@H](O[C@H]%12O[C@H](CO)[C@@H](O)[C@H](O)[C@@H]%12O)[C@@H]%11O)[C@@H](O)[C@H](O)[C@@H]%10O[C@H]%10O[C@H](CO)[C@@H](O)[C@H](O)[C@@H]%10O[C@H]%10O[C@H](CO)[C@@H](O)[C@H](O[C@H]%11O[C@H](CO)[C@@H](O)[C@H](O)[C@@H]%11O)[C@@H]%10O)[C@@H](O)[C@H](O)[C@@H]9O[C@H]9O[C@H](CO)[C@@H](O)[C@H](O)[C@@H]9O[C@H]9O[C@H](CO)[C@@H](O)[C@H](O[C@H]%10O[C@H](CO)[C@@H](O)[C@H](O)[C@@H]%10O)[C@@H]9O)[C@@H](O)[C@H](O)[C@@H]8O[C@H]8O[C@H](CO)[C@@H](O)[C@H](O)[C@@H]8O[C@H]8O[C@H](CO)[C@@H](O)[C@H](O[C@H]9O[C@H](CO)[C@@H](O)[C@H](O)[C@@H]9O)[C@@H]8O)[C@@H](O)[C@H](O)[C@@H]7O)[C@@H](O)[C@H](O)[C@@H]6O)[C@@H](O)[C@H](O)[C@@H]5O)[C@@H]4O)[C@@H](O)[C@H](O[C@H]4O[C@H](CO[C@H]5O[C@H](CO)[C@@H](O)[C@H](O)[C@@H]5O)[C@@H](O)[C@H](O)[C@@H]4O[C@H]4O[C@H](CO)[C@@H](O)[C@H](O)[C@@H]4O[C@H]4O[C@H](CO)[C@@H](O)[C@H](O)[C@@H]4O)[C@@H]3O)[C@H](O)[C@H]2NC(C)=O)[C@H](O)[C@H]1NC(C)=O)C(*)=O; MetaCyc Man-13-Man-12-Man-12-mannan-Mannoproteins